00970 - Aminoacyl-tRNA biosynthesis in Parageobacillus thermoglucosidasius
Subsystem of Parageobacillus thermoglucosidasius NCIMB 11955 genome-scale model (BioModels BIOMD0000001084), a genome-scale metabolic model of Parageobacillus thermoglucosidasius. It holds 1 reaction and 1 gene.

- ATP + L-Glutamate + TRNA (Glu) -> L-Glutamyl-tRNA(Glu) + Pyrophosphate + AMP in the cytosol. L-glutamate:tRNA(Glu) ligase (AMP-forming) (EC 6.1.1.-, 6.1.1.17, 6.1.1.24), encoded by RTMO04865.